OptFlux repository model iNJ661m: Cofactor Metabolism
Organism: Mycobacterium tuberculosis H37Rv
58 reactions and 43 genes.

- H2O + O-Phospho-4-hydroxy-L-threonine → 4-Hydroxy-L-threonine + Phosphate in the cytoplasm. 4 Hydroxy L threonine synthase (EC 4.2.3, 4.2.3.1), encoded by thrC [Rv1295].
- Adenosyl-cobinamide-phosphate + GTP + H → Adenosine-GDP-cobinamide + Diphosphate in the cytoplasm. Adenosyl cobinamide phosphate guanyltransferase (EC 2.7.7.62), encoded by cobU [Rv0254c].
- adenosyl-cobyric-acid + 1-Aminopropan-2-ol + ATP → Adenosyl-cobinamide + ADP + H + Phosphate in the cytoplasm. adenosylcobinamide phosphate synthase (EC 6.3.1.10), encoded by cobD [Rv2236c].
- 5-amino-1-5-phospho-D-ribosyl-imidazole + 2 H → 4-Amino-5-hydroxymethyl-2-methylpyrimidine + Glycolaldehyde + Phosphate in the cytoplasm. 4 amino 5 hydroxymethyl 2 methylpyrimidine synthetase, encoded by thiC [Rv0423c].
- 4-Amino-5-hydroxymethyl-2-methylpyrimidine + ATP → 4-Amino-2-methyl-5-phosphomethylpyrimidine + ADP + H in the cytoplasm. hydroxymethylpyrimidine kinase ATP (EC 2.7.1.49), encoded by thiD [Rv0422c].
- 4-Amino-5-hydroxymethyl-2-methylpyrimidine + CTP → 4-Amino-2-methyl-5-phosphomethylpyrimidine + CDP + H in the cytoplasm. hydroxymethylpyrimidine kinase CTP, encoded by thiD [Rv0422c].
- 4-Amino-5-hydroxymethyl-2-methylpyrimidine + UTP → 4-Amino-2-methyl-5-phosphomethylpyrimidine + H + UDP in the cytoplasm. hydroxymethylpyrimidine kinase UTP, encoded by thiD [Rv0422c].
- 4-Amino-5-hydroxymethyl-2-methylpyrimidine + GTP → 4-Amino-2-methyl-5-phosphomethylpyrimidine + GDP + H in the cytoplasm. hydroxymethylpyrimidine kinase GTP, encoded by thiD [Rv0422c].
- L-Alanine + ATP + tRNA-Ala → L-Alanyl-tRNA-Ala + AMP + Diphosphate in the cytoplasm. Alanyl tRNA synthetase (EC 6.1.1.7), encoded by gltS [Rv2992c].
- D-Ribulose-5-phosphate → 3-4-dihydroxy-2-butanone-4-phosphate + Formate + H in the cytoplasm. 3 4 Dihydroxy 2 butanone 4 phosphate synthase (EC 4.1.99.12), no gene assigned.
- ATP + Formate + 5-6-7-8-Tetrahydrofolate ⇌ 10-Formyltetrahydrofolate + ADP + Phosphate in the cytoplasm. formate tetrahydrofolate ligase, no gene assigned.
- 10-Formyltetrahydrofolate + L-Methionyl-tRNA-Met → N-Formylmethionyl-tRNA + H + 5-6-7-8-Tetrahydrofolate in the cytoplasm. Methionyl tRNA formyltransferase (EC 2.1.2.9), encoded by fmt [Rv1406].
- Folate + Nicotinamide-adenine-dinucleotide-phosphate-reduced → 7-8-Dihydrofolate + Nicotinamide-adenine-dinucleotide-phosphate in the cytoplasm. folate reductase (EC 1.5.1.3), encoded by dfrA [Rv2763c].
- 5-Formyltetrahydrofolate + H ⇌ H2O + 5-10-Methenyltetrahydrofolate in the cytoplasm. aminomethyltransferase, encoded by gcvT [Rv2211c].
- 5-10-Methylenetetrahydrofolate + Nicotinamide-adenine-dinucleotide ⇌ 5-10-Methenyltetrahydrofolate + Nicotinamide-adenine-dinucleotide-reduced in the cytoplasm. methylenetetrahydrofolate dehydrogenase NAD (EC 1.5.1.15), encoded by folD [Rv3356c].
- 2 Cob-II-yrinate-a-c-diamide + Nicotinamide-adenine-dinucleotide-reduced → 2 Cob-I-yrinate-a-c-diamide + H + Nicotinamide-adenine-dinucleotide in the cytoplasm. cob II yrinic acid a c diamide reductase, encoded by Rv0306.
- ATP + Cob-I-yrinate-a-c-diamide + H → Adenosyl-cobyrinate-diamide + Inorganic-triphosphate in the cytoplasm. cob I yrinic acid a c diamide adenosyltransferase (EC 2.5.1.17), encoded by cobO [Rv2849c].
- D-Erythrose-4-phosphate + H2O + Nicotinamide-adenine-dinucleotide ⇌ 4-Phospho-D-erythronate + 2 H + Nicotinamide-adenine-dinucleotide-reduced in the cytoplasm. Erythrose 4 phosphate dehydrogenase (EC 1.2.1.72), no gene assigned.
- 4-Phospho-D-erythronate + Nicotinamide-adenine-dinucleotide ⇌ H + Nicotinamide-adenine-dinucleotide-reduced + 2-Oxo-3-hydroxy-4-phosphobutanoate in the cytoplasm. Erythronate 4 phosphate 4per dehydrogenase (EC 1.1.1.290), no gene assigned.
- 1-hydroxy-2-methyl-2-E-butenyl-4-diphosphate + H + Nicotinamide-adenine-dinucleotide-reduced → Dimethylallyl-diphosphate + H2O + Nicotinamide-adenine-dinucleotide in the cytoplasm. 1 hydroxy 2 methyl 2 E butenyl 4 diphosphate reductase dmpp (EC 1.17.1.2), no gene assigned.
- Dimethylallyl-diphosphate + Isopentenyl-diphosphate → Geranyl-diphosphate + Diphosphate in the cytoplasm. dimethylallyltranstransferase (EC 2.5.1.1), encoded by idsA1 [Rv3398c].
- Glycerol-3-phosphate + Nicotinamide-adenine-dinucleotide ⇌ Dihydroxyacetone-phosphate + H + Nicotinamide-adenine-dinucleotide-reduced in the cytoplasm. glycerol 3 phosphate dehydrogenase NAD (EC 1.1.1.8, 1.1.1.94), encoded by gpdA1 [Rv0564c] or glpD1 [Rv2249c] or gpdA2 [Rv2982c] or glpD2 [Rv3302c].
- 5 H + 3 Nicotinamide-adenine-dinucleotide-reduced + Nitrite → 2 H2O + 3 Nicotinamide-adenine-dinucleotide + Ammonium in the cytoplasm. nitrite Reductase NADH (EC 1.7.1.15, 1.7.1.4), encoded by nirB [Rv0252] and nirD [Rv0253] and sirA [Rv2391].
- dihydrosirohydrochlorin + Nicotinamide-adenine-dinucleotide → H + Nicotinamide-adenine-dinucleotide-reduced + sirohydrochlorin in the cytoplasm. sirohydrochlorin dehydrogenase NAD (EC 1.3.1.76), encoded by cysG [Rv2847c].
- 4 H + 3 Nicotinamide-adenine-dinucleotide-reduced + Nitrite → H2O + 3 Nicotinamide-adenine-dinucleotide + Ammonium-hydroxide in the cytoplasm. nitrite reductase NADH, encoded by nirB [Rv0252] and nirD [Rv0253] and sirA [Rv2391].
- Nicotinamide-adenine-dinucleotide + Precorrin-2 → H + Nicotinamide-adenine-dinucleotide-reduced + sirohydrochlorin-2 in the cytoplasm. sirohydrochlorin dehydrogenase NAD, encoded by cysG [Rv2847c].
- Fe2 + sirohydrochlorin-2 → 2 H + Siroheme in the cytoplasm. sirohydrochlorin ferrochetalase, encoded by cysG [Rv2847c].
- 5-Formyltetrahydrofolate + ATP → ADP + 5-10-Methenyltetrahydrofolate + Phosphate in the cytoplasm. 5 formethyltetrahydrofolate cyclo ligase (EC 6.3.3.2), no gene assigned.
- GTP + 3 H2O → 2-5-Diamino-6-ribosylamino-4-3H-pyrimidinone-5-phosphate + Formate + 2 H + Diphosphate in the cytoplasm. GTP cyclohydrolase II 25drapp (EC 3.5.4.25), no gene assigned.
- ATP + H2O + magnesium + Protoporphyrin ⇌ ADP + 3 H + Magnesium-protoporphyrin + Phosphate in the cytoplasm. Mg protoporphyrin IX magnesium lyase (EC 6.6.1.1), encoded by Rv0958.
- 2 H [cytoplasm] + Nitrate [cytoplasm] + Ubiquinol-8 [cytoplasm] → H2O [cytoplasm] + 2 H [extracellular] + Nitrite [cytoplasm] + Ubiquinone-8 [cytoplasm]. Nitrate reductase Ubiquinol 8, encoded by narG [Rv1161] and narH [Rv1162] and narJ [Rv1163] and narI [Rv1164].
- 4 H + 3 Nicotinamide-adenine-dinucleotide-phosphate-reduced + Nitrite → H2O + 3 Nicotinamide-adenine-dinucleotide-phosphate + Ammonium-hydroxide in the cytoplasm. nitrite reductase NADPH (EC 1.7.1.4), encoded by nirB [Rv0252] and nirD [Rv0253] and sirA [Rv2391].
- 2 H [cytoplasm] + Menaquinol-8 [cytoplasm] + Nitrate [cytoplasm] → H2O [cytoplasm] + 2 H [extracellular] + Menaquinone-8 [cytoplasm] + Nitrite [cytoplasm]. Nitrate reductase Menaquinol 8, encoded by narG [Rv1161] and narH [Rv1162] and narJ [Rv1163] and narI [Rv1164].
- Farnesyl-diphosphate + 5 Isopentenyl-diphosphate → all-trans-Octaprenyl-diphosphate + 5 Diphosphate in the cytoplasm. Octaprenyl pyrophosphate synthase (EC 2.5.1.90), no gene assigned.
- S-Adenosyl-L-methionine + dihydrosirohydrochlorin → S-Adenosyl-L-homocysteine + H + Precorrin-3-A in the cytoplasm. precorrin 2 C20 methyltransferase (EC 2.1.1.130), encoded by cobIJ [Rv2066].
- H + 0.5 O2 + Precorrin-3-A → Precorrin-3B in the cytoplasm. Precorrin 3A Oxygen Precorrin 3B, encoded by cobG [Rv2064].
- S-Adenosyl-L-methionine + Precorrin-3B → S-Adenosyl-L-homocysteine + 3 H + Precorrin-4 in the cytoplasm. precorrin 3B C17 methyltransferase (EC 2.1.1.131), encoded by cobIJ [Rv2066].
- S-Adenosyl-L-methionine + Precorrin-4 → S-Adenosyl-L-homocysteine + H + Precorrin-5 in the cytoplasm. precorrin 4 C11 methyltransferase (EC 2.1.1.133), encoded by cobM [Rv2071c].
- S-Adenosyl-L-methionine + H2O + Precorrin-5 → Acetate + S-Adenosyl-L-homocysteine + H + Precorrin-6A in the cytoplasm. Precorrin 5 Precorrin 6X (EC 2.1.1.152), no gene assigned.
- H + Nicotinamide-adenine-dinucleotide-phosphate-reduced + Precorrin-6A → Nicotinamide-adenine-dinucleotide-phosphate + Precorrin-6B in the cytoplasm. precorrin 6A reductase (EC 1.3.1.54), encoded by cobK [Rv2070c].
- 2 S-Adenosyl-L-methionine + Precorrin-6B → 2 S-Adenosyl-L-homocysteine + CO2 + 2 H + Precorrin-8 in the cytoplasm. precorrin 6Y C5 15 methyltransferase decarboxylating (EC 2.1.1.132), encoded by cobL [Rv2072c].
- H + Precorrin-8 → Hydrogenobyrinate in the cytoplasm. precorrin 8X methylmutase (EC 5.4.99.61), encoded by cobH [Rv2065].
- 2 ATP + 2 L-Glutamine + H2O + Hydrogenobyrinate → 2 ADP + 2 L-Glutamate + H + Hydrogenobyrinate-a-c-diamide + Diphosphate in the cytoplasm. Hydrogenobyrinate  Hydrogenobyrinate a c diamide, encoded by cobB [Rv2848c].
- ATP + L-Glutamate + tRNA-Glu → AMP + L-Glutamyl-tRNA-Glu + Diphosphate in the cytoplasm. Glutamyl tRNA synthetase (EC 6.1.1, 6.1.1.17, 6.1.1.24), encoded by gltS [Rv2992c].
- L-Glutamyl-tRNA-Glu + H + Nicotinamide-adenine-dinucleotide-phosphate-reduced → L-Glutamate-1-semialdehyde + Nicotinamide-adenine-dinucleotide-phosphate + tRNA-Glu in the cytoplasm. glutamyl tRNA reductase (EC 1.2.1.70), encoded by hemA [Rv0509].
- 5-Amino-6-5-phosphoribitylamino-uracil + H2O → 4-1-D-Ribitylamino-5-aminouracil + Phosphate in the cytoplasm. pyrimidine phosphatase (EC 3.1.3.-, 3.1.3.104), no gene assigned.
- H + N-Pantothenoylcysteine → CO2 + Pantetheine in the cytoplasm. pantothenoylcysteine decarboxylase (EC 4.1.1.30), encoded by coaA [Rv1092c].
- D-4-Phosphopantothenate + CTP + L-Cysteine → N-R-4-Phosphopantothenoyl-L-cysteine + CDP + H + Phosphate in the cytoplasm. phosphopantothenate cysteine ligase (EC 6.3.2.5), encoded by dfp [Rv1391].
- D-4-Phosphopantothenate + ATP + L-Cysteine → N-R-4-Phosphopantothenoyl-L-cysteine + AMP + H + Diphosphate in the cytoplasm. phosphopantothenate cysteine ligase (EC 6.3.2, 6.3.2.5), encoded by dfp [Rv1391].
- O2 + Pyridoxine ⇌ Hydrogen-peroxide + Pyridoxal in the cytoplasm. pyridoxine oxidase (EC 1.1.3.12, 1.4.3.5), encoded by pdxH [Rv2607].
- 2 H2O + Ammonium + 0.5 O2 + Pyridoxal ⇌ 2 Hydrogen-peroxide + Pyridoxamine in the cytoplasm. pyridoxal oxidase (EC 1.4.3.5), encoded by pdxH [Rv2607].
- N1-5-Phospho-alpha-D-ribosyl-5-6-dimethylbenzimidazole + H2O → Phosphate + N1-alpha-D-ribosyl-5-6-dimethylbenzimidazole in the cytoplasm. alpha ribazole 5 phosphate phosphatase (EC 3.1.3.73), encoded by Rv3113.
- Isochorismate + Succinic-semialdehyde → 2-Succinyl-6-hydroxy-2-4-cyclohexadiene-1-carboxylate + Pyruvate in the cytoplasm. 2 succinyl 6 hydroxy 2 4 cyclohexadiene 1 carboxylate synthase, encoded by menD [Rv0555].
- 2 H + 2 Superoxide-anion → Hydrogen-peroxide + O2 in the cytoplasm. superoxide dismutase (EC 1.15.1.1), encoded by katG [Rv1908c] or sodA [Rv3846] or sodC [Rv0432].
- 2 H2O + Thiamine-diphosphate → H + 2 Phosphate + Thiamin in the cytoplasm. thiamin diphosphatase (EC 3.1.3.2), encoded by Rv3113.
- H2O + Thiamin → 4-Amino-5-hydroxymethyl-2-methylpyrimidine + 4-Methyl-5-2-hydroxyethyl-thiazole + H in the cytoplasm. thiaminase (EC 3.5.99.2), no gene assigned.
- Farnesyl-diphosphate + 8 Isopentenyl-diphosphate → 8 Diphosphate + Undecaprenyl-diphosphate in the cytoplasm. Undecaprenyl diphosphate synthase (EC 2.5.1, 2.5.1.31, 2.5.1.), no gene assigned.
- H2O + Undecaprenyl-diphosphate → H + Phosphate + Undecaprenyl-phosphate in the cytoplasm. undecaprenyl diphosphatase, encoded by Rv2136c.

Genes: thrC, cobU, cobD, thiC, gltS, cobO, Rv0306, idsA1, fmt, dfrA, gcvT, gpdA1, glpD1, gpdA2, glpD2, hemA, thiD, Rv0958, folD, narG, narH, narJ, narI, nirB, nirD, sirA, cobM, cobIJ, cobK, cobL, cobH, coaA, dfp, pdxH, cobG, cobB, Rv3113, menD, cysG, katG, sodA, sodC, Rv2136c